PRC1
Organism: Homo sapiens
Identifier: O43663
Protein name: Protein regulator of cytokinesis 1

Regulation collected from pathway and interaction resources:
1. CDK1 (Cyclin-dependent kinase 1) activates PRC1 [HINT, HPRD, PhosphoSite, REACH, RLIMS-P, Sparser, Wang, dbPTM, iPTMnet, phosphoELM; PMID 17351640, 9885575, 16603632, 17512944, 22621898, 27551054, 29484112, 30992425, 34158398, 17438553, 20633640, 23940115, 32869743, 16964243, 18691976]
2. CDK2 (Cyclin-dependent kinase 2) acts on PRC1 [HPRD, HPRD-phos, PhosphoPoint, PhosphoSite, SIGNOR, iPTMnet, phosphoELM; PMID 18212344, 18691976, 20068230, 9885575]
3. KIF4A (Chromosome-associated kinesin KIF4A) activates PRC1 [Lit-BM-17, SIGNOR, SPIKE; PMID 15297875, 23870126, 15625105]
4. PLK1 (Serine/threonine-protein kinase PLK1) inhibits PRC1 [HINT, HPRD, PhosphoSite, SIGNOR, Wang, iPTMnet; PMID 17351640, 19468300, 22621898]
5. CDK16 (Cyclin-dependent kinase 16) activates PRC1 [PhosphoSite, REACH, SIGNOR, iPTMnet; PMID 30992425, 35449080]
6. TTK (Dual specificity protein kinase TTK) inhibits PRC1 [SPIKE; PMID 12686615, 14657364]
7. CCNY+CDK16 complex activates PRC1 [SIGNOR; PMID 35449080]
8. FYN (Tyrosine-protein kinase Fyn) acts on PRC1 [PhosphoSite; PMID 33510346]
9. PBK (Lymphokine-activated killer T-cell-originated protein kinase) activates PRC1 [HPRD, PhosphoSite, REACH, RLIMS-P, Sparser, Wang, phosphoELM; PMID 17512944]
10. TP53 (Cellular tumor antigen p53) inhibits PRC1 [SPIKE, Wang; PMID 15531928]
11. Signalling regulators without a cited paper, each activates PRC1: KIF20A [Wang]
12. Signalling regulators without a cited paper, each acts on PRC1: SRC [PhosphoSite]
13. TP53 (Cellular tumor antigen p53) represses transcription of PRC1 [ExTRI, NTNU.Curated, TRRUST, DoRothEA confidence D; PMID 12889596, 15531928]
14. E2F4 (Transcription factor E2F4) induces transcription of PRC1 [DoRothEA-A, ENCODE-proximal, HTRIdb, PAZAR, RegNetwork, TRED, DoRothEA confidence A; PMID 17531812]
15. hsa-miR-143 targets the mRNA of PRC1 [ncRDeathDB; PMID 21693658]
16. hsa-miR-143* targets the mRNA of PRC1 [ncRDeathDB; PMID 21693658]
17. hsa-miR-373-3p targets the mRNA of PRC1 [miRecords; PMID 15685193]
18. CDKN2B-AS1 acts on PRC1 [LncRNADisease; PMID 20541999, 21828241, 21831473, 21925379]
19. Phosphorylation at Tyr464 by SRC [PhosphoSite]; FYN [PhosphoSite]
20. Phosphorylation at Thr470 by CDK1 [REACH, Sparser, dbPTM; PMID 17438553, 20633640, 17351640, 9885575]; CDK2 [HPRD, KEA, PhosphoSite, SIGNOR; PMID 20068230, 9885575]; CCNE2 [HPRD, KEA, PhosphoSite, SIGNOR; PMID 20068230, 9885575]
21. Phosphorylation at Thr481 by CDK1 [HPRD, PhosphoSite, REACH, RLIMS-P, Sparser, dbPTM, phosphoELM; PMID 17438553, 20633640, 22621898, 23940115, 32869743, 16964243, 17351640, 18691976, 9885575]; CDK2 [HPRD, KEA, PhosphoSite, SIGNOR, phosphoELM; PMID 18212344, 18691976, 9885575]; CCNE2 [HPRD, KEA, PhosphoSite, SIGNOR, phosphoELM; PMID 18212344, 18691976, 9885575]; CDK16 [PhosphoSite, REACH, SIGNOR; PMID 30992425, 35449080]; CCNY [SIGNOR; PMID 35449080]; PBK [HPRD, PhosphoSite, REACH, RLIMS-P, Sparser, phosphoELM; PMID 17512944]
22. Phosphorylation at Ser615 by PLK1 [HPRD, PhosphoSite]
23. Phosphorylation at Thr616 by PLK1 [PhosphoSite]
24. Binding partners, no direction known: CCDC85B [HPRD, SPIKE; PMID 16189514]; KRT20 [HPRD, SPIKE; PMID 16189514]; NFKBIB [NetPath, SPIKE, Wang; PMID 14743216]; PRC1 [DIP, HINT, IntAct, Lit-BM-17; PMID 16603632, 20691902, 23870126]; TRIM37 [HPRD, InnateDB, IntAct, SPIKE; PMID 16189514, 19447967, 16713569]; USHBP1 [HPRD, SPIKE; PMID 16189514, 16713569]

Intercellular roles and location: intracellular
NetPath pathways: Tumor necrosis factor (TNF) alpha